EC 5.6.1.1, microtubule-severing ATPase (SABIO-RK enzyme)
Other names: ATP phosphohydrolase (tubulin-dimerizing)

Reactions measured:
- ATP + H2O <-> ADP + Phosphate